activation of pkc through g-protein coupled receptors

Organism: Homo sapiens
Source: BioCarta (as imported by the Pathway Interaction Database) pkcpathway

Outcomes:
- secretion: positive regulators: PPP1R14A {active}

Steps (the source gives no order; links and order are inferred where one step's product is used by another):

Reaction 1: Complex assembly
Inputs: Ligand [extracellular region] + GPCR/G-alpha-q
Outputs: Ligand/GPCR/G-alpha-q
Where:
  Ligand = any of MIP-1beta (CCL4), NT (neurotransmitter), ET-1 (EDN1), gp120 (155971), CPI-17 activating receptor ligand, Epinephrine, Angiotensin II (AGT), fMLP, thrombofort (F2), SDF-1 (CXCL12), EOTAXIN (CCL11), Forskolin, befar (tn), Beta-adrenergic agonists
  GPCR/G-alpha-q = complex of G-alpha-q (GNAQ), GPCR
  Ligand/GPCR/G-alpha-q = complex of G-alpha-q (GNAQ), Ligand, GPCR
Leads to: step 2

Reaction 2
Inputs: phosphatidylinositol phospholipase c, pi-plc (PLCB1)
Outputs: phosphatidylinositol phospholipase c, pi-plc (PLCB1) {active}
Catalysed by: Ligand/GPCR/G-alpha-q
Leads to: step 3

Reaction 3
Inputs: PIP2
Outputs: IP3 + DAG
Catalysed by: phosphatidylinositol phospholipase c, pi-plc (PLCB1) {active}
Leads to: step 5, step 4

Reaction 4: Transport
Inputs: calcium [endoplasmic reticulum]
Outputs: calcium [cytoplasm]
Catalysed by: IP3
Leads to: step 5

Reaction 5
Inputs: PKC
Outputs: PKC {active}
Catalysed by: calcium [cytoplasm] | DAG
Where:
  PKC = any of PKC-alpha (PRKCA), PKC-beta (PRKCB)
  PKC {active} = any of PKC-alpha (PRKCA), PKC-beta (PRKCB)
Leads to: step 6

Reaction 6
Inputs: PPP1R14A
Outputs: PPP1R14A {active}
Catalysed by: PKC {active}
Leads to: secretion

Participating genes (12): 155971, AGT, CCL11, CCL4, CXCL12, EDN1, F2, GNAQ, PLCB1, PPP1R14A, PRKCA, PRKCB